MNXR203137: reaction in the MetaNetX namespace

Reaction: motiol (MNXM1411689) = (S)-2,3-epoxysqualene (MNXM727928)
Mass and charge balanced.
Compounds:
- motiol (MNXM1411689; chebi:231458), C30H50O, charge 0, SMILES CC(C)[C@H]1CC[C@@H]2[C@]1(C)CC[C@]1(C)C3=CC[C@H]4C(C)(C)[C@@H](O)CC[C@]4(C)[C@H]3CC[C@@]21C
- (S)-2,3-epoxysqualene (MNXM727928; chebi:15441), C30H50O, charge 0, SMILES CC(C)=CCC/C(C)=C/CC/C(C)=C/CC/C=C(\C)CC/C=C(\C)CC[C@@H]1OC1(C)C

The same reaction in each source database:
- Rhea 80215: (S)-2,3-epoxysqualene = motiol
